Cxcr4 (MGI:MGI:109563)
Organism: Mus musculus
Type: Gene Ontology causal activity model

Annotated activities:
- Cxcr4 acts causally upstream of or within ventricular septum development [mutant phenotype: PMID 25807483]
- Cxcr4 acts causally upstream of or within regulation of cell migration [genetic interaction, mutant phenotype: PMID 12183377, PMID 12900445, PMID 16166380]
- Cxcr4 acts causally upstream of or within calcium-mediated signaling [sequence orthology: PMID 19064997]
- Cxcr4 acts causally upstream of or within neuron migration (results in movement of granule cell) [direct assay: PMID 12900445]
- Cxcr4 acts causally upstream of or within T cell proliferation (acts on population of T cell) [mutant phenotype: PMID 12707343]
- Cxcr4 acts causally upstream of or within motor neuron axon guidance (occurs in neural tube lateral wall; occurs in motor neuron) [mutant phenotype: PMID 16129397]
- Cxcr4 acts causally upstream of or within positive regulation of calcium ion import [direct assay: PMID 8962122]
- Cxcr4 acts causally upstream of or within branching involved in blood vessel morphogenesis (occurs in midgut) [mutant phenotype: PMID 15626744]
- Cxcr4 acts causally upstream of or within primordial germ cell migration [mutant phenotype: PMID 12900445]
- Cxcr4 acts causally upstream of or within CXCL12-activated CXCR4 signaling pathway [direct assay: PMID 31845480]
- Cxcr4 acts causally upstream of or within germ cell development [mutant phenotype: PMID 12900445]
- Cxcr4 acts causally upstream of or within ameboidal-type cell migration (occurs in midgut; results in movement of blood vessel endothelial cell) [mutant phenotype: PMID 15626744]
- Cxcr4 acts causally upstream of or within motor neuron axon guidance (occurs in motor neuron; occurs in spinal cord) [mutant phenotype: PMID 18031680]
- Cxcr4 acts causally upstream of or within positive regulation of ERK1 and ERK2 cascade (occurs in fibroblast) [mutant phenotype: PMID 20376365]
- Cxcr4 acts causally upstream of or within branching involved in blood vessel morphogenesis (occurs in arterial system) [mutant phenotype: PMID 15626744]
- Cxcr4 acts causally upstream of or within cellular response to cytokine stimulus [direct assay: PMID 8962122]
- Cxcr4 acts causally upstream of or within hematopoietic stem cell migration [mutant phenotype: PMID 20847314]
- Cxcr4 acts causally upstream of or within ameboidal-type cell migration (occurs in arterial system; results in movement of blood vessel endothelial cell) [mutant phenotype: PMID 15626744]
- Cxcr4 acts causally upstream of or within positive regulation of protein phosphorylation [mutant phenotype: PMID 20847314]
- Cxcr4 acts causally upstream of or within kidney development [mutant phenotype: PMID 27002738]
- Cxcr4 acts causally upstream of or within brain development (results in development of dentate gyrus) [mutant phenotype: PMID 12183377]
- Cxcr4 acts causally upstream of or within motor neuron axon guidance (occurs in motor neuron; occurs in neural tube floor plate) [mutant phenotype: PMID 16129397]
- Cxcr4 acts causally upstream of or within aorta development [mutant phenotype: PMID 25807483]
- Cxcr4 has protein binding; input Wbp1l [physical interaction: PMID 31845480]
Other statements:
- Cxcr4 (located in cell surface) [sequence orthology: PMID 23620790]
- Cxcr4 (located in cell-cell junction) [direct assay: PMID 23793062]
- Cxcr4 (located in external side of plasma membrane (part of spleen; part of T cell)) [direct assay: PMID 19008373]
- Cxcr4 (located in growth cone (part of future spinal cord; part of motor neuron)) [direct assay: PMID 16129397]
- Cxcr4 (located in plasma membrane) [direct assay: PMID 20376365]